1-(acetyloxy)-3,5,6,6a,7,8,9,10-octahydro-10-hydroxy-7,8-dimethyl-7-(3-methylpenta-2,4-dien-1-yl)naphtho(1,8a-c)furan-3,5-diyl dibutanoate
Homo sapiens, Comparative Toxicogenomics Database, MeSH C548433

1-(acetyloxy)-3,5,6,6a,7,8,9,10-octahydro-10-hydroxy-7,8-dimethyl-7-(3-methylpenta-2,4-dien-1-yl)naphtho(1,8a-c)furan-3,5-diyl dibutanoate results in increased activity of protein:
- CASP8, CASP9 (PMID 25452174)

Effects on cell and tissue processes:
- 1-(acetyloxy)-3,5,6,6a,7,8,9,10-octahydro-10-hydroxy-7,8-dimethyl-7-(3-methylpenta-2,4-dien-1-yl)naphtho(1,8a-c)furan-3,5-diyl dibutanoate results in increased negative regulation of mitochondrial membrane potential, in HL-60 Cells (PMID 25452174)
- 1-(acetyloxy)-3,5,6,6a,7,8,9,10-octahydro-10-hydroxy-7,8-dimethyl-7-(3-methylpenta-2,4-dien-1-yl)naphtho(1,8a-c)furan-3,5-diyl dibutanoate results in increased positive regulation of apoptotic DNA fragmentation, in HL-60 Cells (PMID 25452174)
- 1-(acetyloxy)-3,5,6,6a,7,8,9,10-octahydro-10-hydroxy-7,8-dimethyl-7-(3-methylpenta-2,4-dien-1-yl)naphtho(1,8a-c)furan-3,5-diyl dibutanoate results in increased positive regulation of apoptotic process, in HL-60 Cells (PMID 25452174)
- 1-(acetyloxy)-3,5,6,6a,7,8,9,10-octahydro-10-hydroxy-7,8-dimethyl-7-(3-methylpenta-2,4-dien-1-yl)naphtho(1,8a-c)furan-3,5-diyl dibutanoate results in increased positive regulation of cell death, in Breast, Cell Line, Tumor (PMID 25452174)
- 1-(acetyloxy)-3,5,6,6a,7,8,9,10-octahydro-10-hydroxy-7,8-dimethyl-7-(3-methylpenta-2,4-dien-1-yl)naphtho(1,8a-c)furan-3,5-diyl dibutanoate results in increased positive regulation of cell death, in Prostate, Cell Line, Tumor (PMID 25452174)
- 1-(acetyloxy)-3,5,6,6a,7,8,9,10-octahydro-10-hydroxy-7,8-dimethyl-7-(3-methylpenta-2,4-dien-1-yl)naphtho(1,8a-c)furan-3,5-diyl dibutanoate results in increased positive regulation of cell death, in Leukocytes, Mononuclear, Cells, Cultured (PMID 25452174)
- 1-(acetyloxy)-3,5,6,6a,7,8,9,10-octahydro-10-hydroxy-7,8-dimethyl-7-(3-methylpenta-2,4-dien-1-yl)naphtho(1,8a-c)furan-3,5-diyl dibutanoate results in decreased positive regulation of DNA biosynthetic process, in HL-60 Cells (PMID 25452174)
- 1-(acetyloxy)-3,5,6,6a,7,8,9,10-octahydro-10-hydroxy-7,8-dimethyl-7-(3-methylpenta-2,4-dien-1-yl)naphtho(1,8a-c)furan-3,5-diyl dibutanoate results in increased regulation of cell cycle, in HL-60 Cells (PMID 25452174)
